hsa-miR-4653-5p
Mus musculus, miRTarBase

Content: experimentally tested microRNA to target interactions; genes are those of the organism named

Weak evidence from HITS-CLIP聽, PMID 24038734 (1):
Slfn5
